Organism: Nautilia profundicola (strain ATCC BAA-1463 / DSM 18972 / AmH)

Sub-pathway: orotate from (S)-dihydroorotate (quinone route)
Step 1 of 1: Dihydroorotate dehydrogenase (quinone), gene pyrD (NAMH_0953), UniProt B9L9P6, EC 1.3.5.2
  (S)-dihydroorotate + a quinone = orotate + a quinol [RHEA:30187]
  Cofactors: FMN
  Location: Cell membrane; Peripheral membrane protein
  Evidence for the pathway: by sequence model

Sub-pathway: UMP from orotate
Step 2 of 2: Orotidine 5'-phosphate decarboxylase, gene pyrF (NAMH_0054), UniProt B9L788, EC 4.1.1.23
  orotidine 5'-phosphate + H(+) = UMP + CO2 [RHEA:11596]
  Evidence for the pathway: by sequence model

Pathway: UMP biosynthesis via de novo pathway (pyrimidine metabolism) in Nautilia profundicola (strain ATCC BAA-1463 / DSM 18972 / AmH).
